Pathway figure: Deregulation of the canonical MAPK signalling pathway during CRC treatment
Paper: Regulation of signal transduction pathways in colorectal cancer: implications for therapeutic resistance. Yeelon Yeoh, et al. PeerJ. 2021;9:e12338. PMC8544255, F1
Candidate Homo sapiens genes, from OCR of the figure and alias matching: KRAS, BRAF, KIN, MYC, ELK1, STAT1, GRB2, PDK1, RPS6KB1, CDC42, JUN, ATF2, MAPK14

Caption: Region highlighted green represents substrates for MAPKs that regulate biological processes in CRC cells treated with drug therapy.
